Terpenoid biosynthesis in Aspergillus flavipes

Class: Secondary metabolite biosynthesis

Member: Cytochrome P450 monooxygenase tndB, gene tndB, UniProt A0A8K1AW54, EC 1.-.-.-
  Cofactors: heme
  Location: Membrane; Single-pass membrane protein
  Function: Cytochrome P450 monooxygenase; part of the gene cluster that mediates the biosynthesis of talaronoid C, a fusicoccane diterpenoid with an unprecedented tricyclic 5/8/6 ring system (PubMed:36126322). The first step in the pathway is performed by the fusicoccadiene synthase tndC that possesses both prenyl transferase and terpene cyclase activity, converting isopentenyl diphosphate and dimethylallyl diphosphate into geranylgeranyl diphosphate (GGDP) and further converting GGDP into talarodiene, a precursor for talaronoid C (PubMed:36126322). The remaining enzymes from the cluster include the cytochrome P450 monooxygenase tndB, the aldehyde reductase tndE and the alcohol dehydrogenase tndF that are involved in the conversion of talarodiene into talaronoid C (PubMed:36126322).
  Evidence for the pathway: experimental (PMID:36126322)
Member: Bifunctional type I diterpene synthase tndC, gene tndC, UniProt A0A8K1AY78, EC 4.2.3.-, 2.5.1.29
  isopentenyl diphosphate + (2E,6E)-farnesyl diphosphate = (2E,6E,10E)-geranylgeranyl diphosphate + diphosphate [RHEA:17653] PMID:36126322
  (2E,6E,10E)-geranylgeranyl diphosphate => talarodiene + diphosphate [RHEA:74547] PMID:36126322
  Evidence for the pathway: experimental (PMID:36126322)
Member: NAD-dependent epimerase/dehydratase tndE, gene tndE, UniProt A0A8K1AW51, EC 1.1.1.-
  Location: Membrane; Single-pass membrane protein
  Function: NAD-dependent epimerase/dehydratase; part of the gene cluster that mediates the biosynthesis of talaronoid C, a fusicoccane diterpenoid with an unprecedented tricyclic 5/8/6 ring system (PubMed:36126322). The first step in the pathway is performed by the fusicoccadiene synthase tndC that possesses both prenyl transferase and terpene cyclase activity, converting isopentenyl diphosphate and dimethylallyl diphosphate into geranylgeranyl diphosphate (GGDP) and further converting GGDP into talarodiene, a precursor for talaronoid C (PubMed:36126322). The remaining enzymes from the cluster include the cytochrome P450 monooxygenase tndB, the aldehyde reductase tndE and the alcohol dehydrogenase tndF that are involved in the conversion of talarodiene into talaronoid C (PubMed:36126322).
  Evidence for the pathway: curator inference (PMID:36126322)
Member: Trans-enoyl reductase tndF, gene tndF, UniProt A0A8K1AWG4, EC 1.-.-.-
  Function: Trans-enoyl reductase; part of the gene cluster that mediates the biosynthesis of talaronoid C, a fusicoccane diterpenoid with an unprecedented tricyclic 5/8/6 ring system (PubMed:36126322). The first step in the pathway is performed by the fusicoccadiene synthase tndC that possesses both prenyl transferase and terpene cyclase activity, converting isopentenyl diphosphate and dimethylallyl diphosphate into geranylgeranyl diphosphate (GGDP) and further converting GGDP into talarodiene, a precursor for talaronoid C (PubMed:36126322). The remaining enzymes from the cluster include the cytochrome P450 monooxygenase tndB, the aldehyde reductase tndE and the alcohol dehydrogenase tndF that are involved in the conversion of talarodiene into talaronoid C (PubMed:36126322).
  Evidence for the pathway: curator inference (PMID:36126322)
